MNXR164588: reaction in the MetaNetX namespace

Reaction: NAD(P) + 4alpha-carboxy-4beta-methyl-5alpha-cholest-7-ene-3beta-ol = CO2 + NAD(P)H + 4beta-methyl-5alpha-cholest-7-en-3-one
Not balanced or not checked.
Compounds:
- NAD(P) (MNXM137; metacycM:NAD-P-OR-NOP), C21H25N7O14P2*, charge -1, SMILES [*]O[C@@H]1[C@H](O)[C@@H](COP(=O)([O-])OP(=O)([O-])OC[C@H]2O[C@@H]([N+]3=CC=CC(C(N)=O)=C3)[C@H](O)[C@@H]2O)O[C@H]1N1C=NC2=C(N)N=CN=C21
- 4alpha-carboxy-4beta-methyl-5alpha-cholest-7-ene-3beta-ol (MNXM740839; chebi:58387), C29H47O3, charge -1, SMILES CC(C)CCC[C@@H](C)[C@H]1CC[C@H]2C3=CC[C@@H]4[C@](C)(CC[C@H](O)[C@@]4(C)C(=O)[O-])[C@H]3CC[C@]12C
- CO2 (MNXM13; chebi:16526), CO2, charge 0, SMILES O=C=O
- NAD(P)H (MNXM162231; metacycM:NADH-P-OR-NOP), C21H26N7O14P2*, charge -2, SMILES [*]O[C@@H]1[C@H](O)[C@@H](COP(=O)([O-])OP(=O)([O-])OC[C@H]2O[C@@H](N3C=CCC(C(N)=O)=C3)[C@H](O)[C@@H]2O)O[C@H]1N1C=NC2=C1N=CN=C2N
- 4beta-methyl-5alpha-cholest-7-en-3-one (MNXM819204; metacycM:CPD-21719), C28H46O, charge 0, SMILES CC(C)CCC[C@@H](C)[C@H]1CC[C@H]2C3=CC[C@H]4[C@@H](C)C(=O)CC[C@]4(C)[C@H]3CC[C@]12C

The same reaction in each source database:
- MetaCyc RXN-20095: 3beta-hydroxy-4beta-methyl-5alpha-cholest-7-ene-4alpha-carboxylate + NAD(P)+ => 4beta-methyl-5alpha-cholest-7-en-3-one + CO2 + NAD(P)H
